Reaction: UDP-N-acetyl-D-glucosamine + 1-Phosphatidyl-D-myo-inositol <=> UDP + G00143
KEGG reaction R05916

Equation
UDP-N-acetyl-D-glucosamine + 1-Phosphatidyl-D-myo-inositol <=> UDP + G00143

Compounds
- 1-Phosphatidyl-D-myo-inositol (C01194, C11H17O13PR2)

Pathways
- Glycosylphosphatidylinositol (GPI)-anchor biosynthesis (map00563)
- Metabolic pathways (map01100)

Modules
- GPI-anchor biosynthesis, core oligosaccharide (M00065)

Enzymes
- phosphatidylinositol N-acetylglucosaminyltransferase (EC 2.4.1.198)

Orthologs
- phosphatidylinositol N-acetylglucosaminyltransferase subunit A (PIGA, GPI3, K03857): human PIGA; budding yeast SPT14; Arabidopsis SETH2
- phosphatidylinositol N-acetylglucosaminyltransferase subunit H (PIGH, GPI15, K03858): human PIGH; budding yeast GPI15; Arabidopsis AT4G35530
- phosphatidylinositol N-acetylglucosaminyltransferase subunit C (PIGC, GPI2, K03859): human PIGC; budding yeast GPI2; Arabidopsis SETH1
- phosphatidylinositol N-acetylglucosaminyltransferase subunit Q (PIGQ, GPI1, K03860): human PIGQ; budding yeast GPI1; Arabidopsis AT3G57170
- phosphatidylinositol N-acetylglucosaminyltransferase subunit P (PIGP, GPI19, K03861): human PIGP; budding yeast GPI19; Arabidopsis AT1G61280, AT2G39445
- dolichol phosphate-mannose biosynthesis regulatory protein (DPM2, K09658): human DPM2; Arabidopsis DPMS2
- phosphatidylinositol N-acetylglucosaminyltransferase subunit Y (PIGY, K11001): human PIGY
- phosphatidylinositol N-acetylglucosaminyltransferase ERI1 subunit (ERI1, K11002): budding yeast ERI1

Comment
- Same as: R02654
